Kinetic measurements of one enzymatic reaction
Escherichia coli: amidophosphoribosyltransferase (EC 2.4.2.14), purF (P0AG16). Source: Dual role for the glutamine phosphoribosylpyrophosphate amidotransferase ammonia channel. Interdomain signaling and intermediate channeling (PMID 10713115).
  forward direction

Reaction: L-Glutamine + Amidophosphoribosyltransferase <-> Enzyme-ligand complex (SABIO-RK)